LRCH3 (Homo sapiens): relations recorded in Comparative Toxicogenomics Database
Gene-to-gene relations here were derived automatically, often by joining two papers through a shared chemical. They need not mean that one gene acts on the other.

LRCH3 has its expression controlled by PPARA [PMID 19710929].
LRCH3 has its state changed by AQP7 [PMID 11972053, 32406909]; AQP9 [PMID 11972053, 19341753, 32406909]; AS3MT [PMID 28537708, 32406909]; CTSL [PMID 23968587, 32406909]; GSTO1 [PMID 16930657, 32406909]; PNP [PMID 12928150, 19248796, 32406909]; SLCO1B1 [PMID 16479312, 32406909].
LRCH3 is affected by (-)-demecolcine [PMID 23649840]; (-)-epigallocatechin 3-gallate [PMID 22079256]; Arsenic [PMID 25304211]; FR900359 [PMID 37730182]; N(alpha)-methyl-L-tryptophan [PMID 31054353]; Vincristine [PMID 23649840]; afimoxifene [PMID 21233418]; arsenite(3-) [PMID 32406909]; benzo[a]pyrene [PMID 20106945, 27901495]; bisphenol A [PMID 22576693, 32981897]; estrogen [PMID 21233418]; formaldehyde [PMID 20655997]; irinotecan [PMID 18927307]; ivermectin [PMID 32959892]; methylmercury chloride [PMID 28001369]; paracetamol [PMID 26690555]; perfluorohexanesulfonic acid [PMID 25812627]; perfluorononanoic acid [PMID 25812627]; pirinixic acid [PMID 19710929]; potassium chromate [PMID 22079256]; silicon dioxide [PMID 23806026]; sodium arsenite [PMID 29319823]; valproic acid [PMID 23179753, 24383497, 24935251, 28001369, 29154799].
LRCH3 is in a complex with G3BP1.